Pathway figure: Schematic overview of necroptosis in cholangiocarcinoma (CCA)
Paper: Necroptosis in Cholangiocarcinoma. Samantha Sarcognato, et al. Cells. 2020 Apr;9(4):982. PMC7226990, F1

Caption: A schematic overview of necroptosis in cholangiocarcinoma (CCA). (a) A simplified illustration of the intracellular pathways involved in cell fate in a necroptotic CCA cell. As reported in the text, tumor necrosis factor α (TNFα) activates its receptor, TNFα receptor 1 (TNFR1), which binds a series of proteins to form complex I. The ubiquitylation of receptor-interacting serine/threonine-protein kinase 1 (RIPK1) leads to cell survival, through the nuclear factor-kappa B (NF-κB) pathway. When this process is impeded, and caspase-8 is active, complex IIa will assemble, leading to RIPK1-independent apoptosis. The deubiquitylation of RIPK1 in the presence of activated caspase-8 leads to the assembly of complex IIb and, subsequently, to RIPK1-dependent apoptosis. The inhibition of caspase-8 leads to RIPK1/receptor-interacting serine/threonine-protein kinase 3 (RIPK3)/mixed lineage kinase domain-like (MLKL) interaction, forming complex IIc, also named the necrosome. Phosphorylated MLKL and RIPK3 translocate to the plasma membrane, opening membrane pores, and resulting in damage-associated molecular patterns (DAMPs) release. (b) The immunogenic response to DAMPs. Dendritic cells, activated by DAMPs, travel to lymph nodes, mature and expand, and present a tumor antigens to naïve CD8+ T cells, in a process called cross-priming. T cells are then activated and differentiate into cytotoxic T cells primed to specifically attack tumor cells. (c) The morphology of a necroptotic cell. Translucent cytoplasm, the swelling of organelles, patches of condensed chromatin within the nucleus, an increased cell volume, and a disrupted cell membrane can be visualized by electron microscopy. Picture adopted from Vandenabeele et al. [].
